4-chloro-2-methylphenoxyacetate degradation

Organisms with evidence: Cupriavidus pinatubonensis JMP134
Source: MetaCyc
The source copy stores no step order; order and directions below are inferred from shared metabolites.

Reaction steps:
1. 4-chloro-2-methylphenoxyacetate + 2-oxoglutarate + oxygen => 2-methyl-4-chlorophenol + glyoxylate + succinate + CO2 (EC 1.14.11.-; RXN-9864)
   enzyme: 4-chloro-2-methylphenoxyacetate dioxygenase [Ralstonia eutropha], encoded by tfdA (Reut_D6479)
2. 2-methyl-4-chlorophenol + oxygen + NADPH + H+ => 5-chloro-3-methylcatechol + H2O + NADP+ (EC 1.14.13.20; RXN-9866)
   enzyme: 4-chloro-2-methylphenol 6-monooxygenase [Ralstonia eutropha], encoded by tfdBI (Reut_D6462)
   enzyme: 4-chloro-2-methylphenol monooxygenase [Ralstonia eutropha], encoded by tfdBII (Q46M62)

Genes (3): tfdA, tfdBI, tfdBII

Identifier: PWY-6086
Synonyms: MPCA degradation,4-chloro-2-methylphenoxyacetic acid degradation
Pathway class: Chloroaromatic Compound Degradation
Expected taxonomic range: Bacteria
Key reactions: 4-chloro-2-methylphenoxyacetate dioxygenase
